Organism: Mus musculus
Source: TRRUST v2
Content: regulatory links found by sentence-based text mining and checked by hand

Activated targets (2):
- Myoz2 (myozenin 2): PMID 17341303
- Myoz1 (myozenin 1): PMID 17341303

Repressed targets (1):
- B3gat1 (beta-1,3-glucuronyltransferase 1): PMID 19147493

Targets, direction not stated (1):
- Ptgs2 (prostaglandin-endoperoxide synthase 2): PMID 16718377

Transcription factor: Nfatc4 (nuclear factor of activated T cells, cytoplasmic, calcineurin dependent 4)
